Organism: Homo sapiens
Category: Drug Action

## Summary
Lafutidine (also known as INN) is a second generation histamine H2 receptor antagonist that can be used for treating ulcers and reflux. Inhibition of histamine H2 receptor can inhibit histamine-stimulated gastric acid secretion which will lead to reduced gastric volume and acidity.

## Reactions
1. Transport: Chloride ion [Cytosol] => Chloride ion [Extracellular Space]; transporter: Chloride intracellular channel protein 2 (CLIC2)
2. Adenosine triphosphate [Cytoplasm] + Water [Cytoplasm] + Hydrogen Ion [Cytoplasm] + Potassium [Extracellular Space] => Adenosine diphosphate [Cytoplasm] + Phosphate [Cytoplasm] + Hydrogen Ion [Extracellular Space] + Potassium [Cytoplasm]; catalyst: H(+)/K(+) ATPase subunit (ATP4B, ATP4A) in Cell Membrane; EC 3.6.3.10
3. Carbon dioxide + Water => Hydrogen Ion + Hydrogen carbonate; catalyst: Carbonic anhydrase 1 (CA1); EC 4.2.1.1; in Cytoplasm
4. Transport: Hydrogen carbonate [Cytoplasm] => Hydrogen carbonate

## Regulation
Lafutidine inhibits (-) Histamine H2 receptor (HRH2)
Activation (+): Histamine H2 receptor (HRH2) [Cell Membrane]; Histamine Activation of Histamine H2 Receptor; Histamine [Cell Membrane]
Activation (+): Gastrin Activation of Gastrin/cholecystokinin type B receptor; Gastrin/cholecystokinin type B receptor (CCKBR) [Cell Membrane]; Gastrin (GAST) [Cell Membrane]
Activation (+): H(+)/K(+) ATPase subunit (ATP4B, ATP4A); G-Protein Signaling Cascade; Gastrin/cholecystokinin type B receptor (CCKBR)
Inhibition (-): Somatostatin receptor type 4 (SSTR4); Somatostatin inhibition of Somatostatin receptor type 4; Somatostatin (SST)
Activation (+): Muscarinic acetylcholine receptor M3 (CHRM3); Acetylcholine; Acetylcholine activation of Muscarinic acetylcholine receptor M3

## Linked pathways
Histamine Activation of Histamine H2 Receptor; Gastrin Activation of Gastrin/cholecystokinin type B receptor; Somatostatin inhibition of Somatostatin receptor type 4; Acetylcholine activation of Muscarinic acetylcholine receptor M3; G-Protein Signaling Cascade (SMP0000751) via H(+)/K(+) ATPase subunit, Muscarinic acetylcholine receptor M3, Histamine H2 receptor

## Proteins
Potassium-transporting ATPase subunit beta (ATP4B, P51164); Potassium-transporting ATPase alpha chain 1 (ATP4A, P20648); Chloride intracellular channel protein 2 (CLIC2, O15247); Somatostatin receptor type 4 (SSTR4, P31391); Gastrin (GAST, P01350); Muscarinic acetylcholine receptor M3 (CHRM3, P20309); Histamine H2 receptor (HRH2, P25021); Gastrin/cholecystokinin type B receptor (CCKBR, P32239); Somatostatin (SST, P61278); Carbonic anhydrase 1 (CA1, P00915)

## Metabolites
Acetylcholine; Adenosine diphosphate; Adenosine triphosphate; Carbon dioxide; Chloride ion; Histamine; Hydrogen Ion; Hydrogen carbonate; Lafutidine; Phosphate; Potassium; Water

## References
PMID 16416222, PMID 29126136, PMID 31670611, PMID 1714721, PMID 7755641, PMID 10371214, PMID 3093273, PMID 3131741, PMID 3127824, PMID 27108799, PMID 3095147, PMID 16710414, PMID 10819326, PMID 10931946, PMID 11714923

Pathway: Lafutidine H2 Anti-Histamine Action Pathway (SMP0051038, PW051946)